MNXR204392: reaction in the MetaNetX namespace

Reaction: PMF (MNXM01) [side 1] + carbamazepine N-glucuronide (MNXM1412505) [side 1] = PMF (MNXM01) [side 2] + carbamazepine N-glucuronide (MNXM1412505) [side 2]
Mass and charge balanced. Transport between compartments.

The same reaction in each source database:
- VMH CBZ_GLCt2: h [extracellular] + Carbamazepine Glucuronide [extracellular] => h [cytosol] + Carbamazepine Glucuronide [cytosol]
- VMH CBZ_GLCt2pp: h [periplasm] + Carbamazepine Glucuronide [periplasm] => h [cytosol] + Carbamazepine Glucuronide [cytosol]
